Pathway: L-tryptophan biosynthesis
Organism: Shigella flexneri serotype 5b (strain 8401)

Class: Amino-acid biosynthesis

Sub-pathway: L-tryptophan from chorismate
Step 5 of 5: Tryptophan synthase alpha chain, gene trpA (SFV_1274), UniProt Q0T5D6, EC 4.2.1.20
  (1S,2R)-1-C-(indol-3-yl)glycerol 3-phosphate + L-serine = D-glyceraldehyde 3-phosphate + L-tryptophan + H2O [RHEA:10532]
  Function: The alpha subunit is responsible for the aldol cleavage of indoleglycerol phosphate to indole and glyceraldehyde 3-phosphate.
  Evidence for the pathway: by sequence model
Step 5 of 5: Tryptophan synthase beta chain, gene trpB (SFV_1275), UniProt Q0T5D5, EC 4.2.1.20
  (1S,2R)-1-C-(indol-3-yl)glycerol 3-phosphate + L-serine = D-glyceraldehyde 3-phosphate + L-tryptophan + H2O [RHEA:10532]
  Cofactors: pyridoxal 5'-phosphate
  Evidence for the pathway: by sequence model
